Haecon_GEMv05: Starch and sucrose metabolism
Organism: Haemonchus contortus
10 reactions and 11 genes.

- H2O + maltose -> 2 glucose in the extracellular. maltose glucohydrolase (EC 3.2.1.20), encoded by V3C99_001972 or V3C99_010295. PMID 1885588, 2141837, 3128290, 6362728, 7358666.
- H2O + 2 NAD+ + UDP-glucose -> 3 H+ + 2 NADH + UDP-glucuronate in the cytosol. UDP-glucose:NAD+ 6-oxidoreductase (EC 1.1.1.22), encoded by V3C99_003269. PMID 9737970, 9850599.
- UDP-glucose -> H+ + UDP + glycogen in the cytosol. MAR09727 (EC 2.4.1.11), encoded by V3C99_017084 or V3C99_017456.
- glycogenin G7 + 7 Pi -> 7 glucose-1-phosphate + glycogenin in the cytosol. MAR05401 (EC 2.4.1.1), encoded by V3C99_015469. PMID 12133002, 4475632, 5810070.
- glycogenin + 8 UDP-glucose -> glycogenin G8 + 8 H+ + 8 UDP in the cytosol. UDP-alpha-D-glucose:glycogenin alpha-D-glucosyltransferase (EC 2.4.1.186), encoded by V3C99_019036. PMID 12133002, 4475632, 5810070.
- glycogenin G8 + 3 UDP-glucose -> glycogenin G11 + 3 H+ + 3 UDP in the cytosol. MAR05396 (EC 2.4.1.11), encoded by V3C99_017084 or V3C99_019036. PMID 12133002, 4475632, 5810070.
- glycogenin G11 -> glycogenin G4G7 in the cytosol. MAR05397 (EC 2.4.1.18), encoded by V3C99_010495. PMID 12133002, 4475632, 5810070.
- glycogenin G4G7 + 3 Pi -> 3 glucose-1-phosphate + glycogenin G4G4 in the cytosol. MAR05398 (EC 2.4.1.1), encoded by V3C99_015469. PMID 12133002, 4475632, 5810070.
- 8 H2O + glycogenin G4G7 -> 8 glucose + Glycogen, Structure 4 (Glycogenin-1,6-{2[1,4-Glc], [1,4-Glc]}) in the extracellular. Alpha-Amylase, Extracellular (Glygn2 -> Glygn4) (EC 3.2.1.1), encoded by V3C99_009916 or V3C99_011790.
- H2O + UDP-glucose -> 2 H+ + UMP + glucose-1-phosphate in the extracellular. UDPglucose Pyrophosphohydrolase (EC 3.6.1.45), encoded by V3C99_000727. PMID 11579996, 11946484, 12429023, 12846830, 1315502, 2822037, 2848456, 3001038, 4403504, 7532398, 7860751, 8001561.

Genes: V3C99_001972, V3C99_010295, V3C99_003269, V3C99_019036, V3C99_017084, V3C99_017456, V3C99_010495, V3C99_015469, V3C99_009916, V3C99_011790, V3C99_000727